# L-Glucitol
KEGG compound C01722
Also called: L-Sorbitol; D-Gulitol

## Properties
* Formula: C6H14O6
* Exact mass: 182.079
* Mol weight: 182.1718

## Reactions
* L-Glucitol + NAD+ <=> L-Fructose + NADH + H+ (R08536, EC 1.1.1.15)

## Cross-references
* CAS: 6706-59-8
* PubChem: 4859
* ChEBI: 28789
* PDB-CCD: 62W[PDBj]
* NIKKAJI: J441.077G
